One subsystem of iCstr1054FB23 (BioModels MODEL2304270001), a genome-scale metabolic model of Corynebacterium striatum: 7 reactions and 13 genes.

1. Acetyl-CoA C-acetyltransferase, EC 2.3.1.9
   2 Acetyl-CoA <=> Acetoacetyl-CoA + CoA  (default)
   Genes: I6I11_08690 or I6I11_12565 or I6I11_00340
   Rhea 21036, 21037; KEGG R00238; MetaNetX MNXR95194

2. 3-hydroxyacyl-CoA dehydrogenase (acetoacetyl-CoA), EC 1.1.1.35
   Acetoacetyl-CoA + H+ + NADH <=> (S)-3-Hydroxybutanoyl-CoA + NAD+  (default)
   Genes: I6I11_08700 or I6I11_00375
   Rhea 30799, 30800; KEGG R01975; MetaNetX MNXR100541

3. 3-hydroxyacyl-CoA dehydratase (3-hydroxybutanoyl-CoA), EC 4.2.1.150, 4.2.1.17, 4.2.1.55
   (S)-3-Hydroxybutanoyl-CoA <=> Crotonoyl-CoA + H2O  (default)
   Genes: I6I11_08685 or I6I11_08695 or I6I11_00350
   Rhea 26558, 26559; KEGG R03026; MetaNetX MNXR97883

4. 3-hydroxyacyl-CoA dehydrogenase (acetoacetyl-CoA), EC 1.1.1.35
   (S)-3-Hydroxybutanoyl-CoA + NAD+ => Acetoacetyl-CoA + H+ + NADH  (default)
   Genes: I6I11_08700 or I6I11_00375
   Rhea 30799, 30800; KEGG R01975; MetaNetX MNXR100541

5. Tryptophan transaminase, EC 2.6.1.27
   2-Oxoglutarate + L-Tryptophan <=> L-Glutamate + Indolepyruvate  (default)
   Genes: I6I11_12780
   Rhea 14093, 14094; KEGG R00684; MetaNetX MNXR104947

6. Indole 3 pyruvate decarboxylase, EC 4.1.1.43, 4.1.1.74
   H+ + Indolepyruvate <=> CO2 + Indole 3 acetaldehyde  (default)
   Genes: I6I11_09875 or I6I11_05655
   Rhea 18017, 18018; KEGG R01974; MetaNetX MNXR100837

7. Aldehyde dehydrogenase (indole-3-acetaldehyde, NAD), EC 1.2.1.3
   H2O + Indole 3 acetaldehyde + NAD+ => 2 H+ + Indole 3 acetate + NADH  (default)
   Genes: I6I11_07350 or I6I11_08925
   Rhea 30867, 30868; KEGG R02678; MetaNetX MNXR95744

Genes: I6I11_08690, I6I11_12565, I6I11_00340, I6I11_07350, I6I11_08925, I6I11_08685, I6I11_08695, I6I11_00350, I6I11_08700, I6I11_00375, I6I11_09875, I6I11_05655, I6I11_12780

Subsystem: Tryptophan metabolism